Type: peptide

Targets:
NOP receptor [OPRL1] (agonist; pEC50 8.4-9.8; human; PMID 9353393)
NOP receptor [OPRL1] (agonist, full agonist; pKi 9.7-10.4; human; PMID 10369464, 12070757, 9413015)
NOP receptor [Oprl1] (agonist, full agonist; pKi 9.4; mouse; PMID 9353393)

Ligand: nociceptin/orphanin FQ